PI4KB (phosphatidylinositol 4-kinase, catalytic, beta)
Signalling relations curated in SPIKE. Organism: Homo sapiens.

Interacts with: NCS1 (IP) [PMID 16189514]; YWHAQ (Y2H) [PMID 15324660, 17145710, 17353931]; YWHAB (Y2H) [PMID 15324660, 17145710, 17353931]; YWHAG (Y2H) [PMID 15324660, 17145710, 17353931]; SFN [PMID 15778465]